MNXR200813: reaction in the MetaNetX namespace

Reaction: holo-[ACP] + acetyl-CoA + 6 malonyl-CoA = 6 CO2 + 3,5,7,9,11,13-hexaoxotetradecanoyl-[ACP] + 7 CoA
Not balanced or not checked.
Compounds:
- holo-[ACP] (MNXM1091285; rheaG:9685)
- acetyl-CoA (MNXM1104266; chebi:57288), C23H34N7O17P3S, charge -4, SMILES CC(=O)SCCNC(=O)CCNC(=O)[C@H](O)C(C)(C)COP(=O)([O-])OP(=O)([O-])OC[C@H]1O[C@@H](N2C=NC3=C2N=CN=C3N)[C@H](O)[C@@H]1OP(=O)([O-])[O-]
- malonyl-CoA (MNXM1106093; chebi:57384), C24H33N7O19P3S, charge -5, SMILES CC(C)(COP(=O)([O-])OP(=O)([O-])OC[C@H]1O[C@@H](N2C=NC3=C2N=CN=C3N)[C@H](O)[C@@H]1OP(=O)([O-])[O-])[C@@H](O)C(=O)NCCC(=O)NCCSC(=O)CC(=O)[O-]
- CO2 (MNXM13; chebi:16526), CO2, charge 0, SMILES O=C=O
- 3,5,7,9,11,13-hexaoxotetradecanoyl-[ACP] (MNXM1563204; rheaG:15846)
- CoA (MNXM727276; chebi:57287), C21H32N7O16P3S, charge -4, SMILES CC(C)(COP(=O)([O-])OP(=O)([O-])OC[C@H]1O[C@@H](N2C=NC3=C2N=CN=C3N)[C@H](O)[C@@H]1OP(=O)([O-])[O-])[C@@H](O)C(=O)NCCC(=O)NCCS

The same reaction in each source database:
- Rhea 64484: holo-[ACP] + 6 malonyl-CoA + acetyl-CoA + 6 H(+) = 3,5,7,9,11,13-hexaoxotetradecanoyl-[ACP] + 6 CO2 + 7 CoA
